# BglR regulon

Organism: Vibrio harveyi ATCC BAA-1116
Source: RegPrecise 3
Regulator type: Transcription factor
Regulation mode: repressor
Size: 8 genes in 2 operons
Method: comparative genomics reconstruction; positions are relative to the first gene's start codon

Regulated operons:
- bglP. Site: AAATGAAAGCGATTTCAAAT at -206 (score 6.2). Genes: bglP (VIBHAR_06946): Predicted porin for beta-glucosides.
- bglR-bglE-bglE-bglF-bglG-bglB-bglK. Site: CCATGAAAGCGGTTTCGGAG at -60 (score 5.5). Genes: bglR (VIBHAR_06943): Transcriptional regulator for beta-glucoside utilization, LacI family; bglE (VIBHAR_06942): Predicted beta-glucoside ABC transporter, periplasmic component; bglE (VIBHAR_06941): Predicted beta-glucoside ABC transporter, periplasmic component; bglF (VIBHAR_06940): Predicted beta-glucoside ABC transporter, permease component; bglG (VIBHAR_06939): Predicted beta-glucoside ABC transporter, permease component; bglB (VIBHAR_06938): Beta-glucosidase (EC 3.2.1.21); bglK (VIBHAR_06937): Predicted beta-glucoside ABC transporter, ATP-binding protein.

Biological process: Beta-glucosides utilization
Effector: Beta-glucoside
Regulator family: LacI
Regulator locus tag: VIBHAR_06943
Regulog: BglR - Vibrionales
